Pathway figure: m6A modification in immune-related bone homeostasis
Paper: Regulatory Role of the RNA N6-Methyladenosine Modification in Immunoregulatory Cells and Immune-Related Bone Homeostasis Associated With Rheumatoid Arthritis. Danping Fan, et al. Front Cell Dev Biol. 2020;8:627893. PMC7859098, F4
Candidate Homo sapiens genes, from OCR of the figure and alias matching: VEGFA, METTL3, PTH, PTH1R, TRAF6

Caption: m6A modification in immune-related bone homeostasis. Deletion of METTL3 in BMSCs can inhibit osteoblast differentiation by inhibiting the PTH/Pth1r, PI3K/Akt signaling pathway and limiting the expression of vascular endothelial growth factor A (Vegfa). As for osteoclast, METTL3 regulates the differentiation and function of osteoclast through different mechanisms which involve Atp6v0d2 mRNA degradation mediated by YTHDF2 and Traf6 mRNA nuclear export. Akt, protein kinase B; Atp6v0d2, V-type proton ATPase subunit d 2; BMSCs, bone marrow mesenchymal stem cells; METTL3, methyltransferase like 3; PI3K, phosphoinositide-3-kinase; PTH, parathyroid hormone; Pth1r, parathyroid hormone 1 receptor; Traf6, tumor necrosis factor receptor-associated factor 6; YTHDF2, YTH domain family 2.
